Splitting Hares and Tortoises: A Classification of Neuronal Immediate Early Gene Transcription Based on Poised RNA Polymerase II
Splitting Hares and Tortoises: A Classification of Neuronal Immediate Early Gene Transcription Based on Poised RNA Polymerase II. Ramendra N. Saha, et al. Neuroscience. ;247:175-181. PMC3722259, F1

Synaptic activity at distal synapses can induce action potentials, which leads to Ca2+ influx in the soma to engage signaling cascades to the nucleus. Within the nucleus, genes respond to these incoming signals in two ways. The delayed IEGs undergo transcription initiation, which includes recruitment of general transcription factors (GTFs), Pol II and acquisition of histone modifications. Thus, they manifest relatively slower expression kinetics. The rapid IEGs are poised for rapid transcription within 2–5 minutes of activity due to the NELF-mediated Pol II stalling near their promoters. The presence of positive transcription elongation factor b (P-TEFb) promotes the entry of stalled Pol II into the productive elongation phase. Moreover, the stalling of the pioneer Pol II facilitates the recruitment of additional Pol II to these promoters pre-loaded with GTFs and active histone marks. Newly recruited Pol II can then re-initiate successive rounds of transcription resulting in a quick burst of the gene product. The exact signaling pathway leading up to Pol II productive elongation remains unknown. Also note that, upon transcription initiation, transient polymerase stalling can occur in all genes, including delayed IEGs. However, rapid IEGs are ‘armed’ to prolong this natural pause and utilize it to respond rapidly.
